Organism: Homo sapiens
Location: Cytoplasmic
General function: Involved in translation initiation factor activity
Specific function: eIF-2 functions in the early steps of protein synthesis by forming a ternary complex with GTP and initiator tRNA. This complex binds to a 40S ribosomal subunit, followed by mRNA binding to form a 43S preinitiation complex. Junction of the 60S ribosomal subunit to form the 80S initiation complex is preceded by hydrolysis of the GTP bound to eIF-2 and release of an eIF-2-GDP binary complex. In order for eIF-2 to recycle and catalyze another round of initiation, the GDP bound to eIF-2 must exchange with GTP by way of a reaction catalyzed by eIF-2B
Domains: eIF-5_eIF-2B (PF01873)

## Associated metabolites
Guanosine triphosphate

## Gene Ontology
Function: translation initiation factor activity; translation factor activity, nucleic acid binding; rna binding; nucleic acid binding; binding
Process: cellular process; translational initiation

## References
PMID 15489334, PMID 19608861, PMID 18669648, PMID 19690332, PMID 18691976, PMID 19369195, PMID 17081983, PMID 11780052, PMID 3044606

Protein: Eukaryotic translation initiation factor 2 subunit 2 (gene EIF2S2, UniProt P20042, HMDBP08449, locus 20pter-q12); also called Eukaryotic translation initiation factor 2 subunit beta, eIF-2-beta